Organism: Homo sapiens

Regulation collected from pathway and interaction resources:
ZNF263 (Zinc finger protein 263) regulates transcription of [this gene product] [ENCODE-proximal, PAZAR, ReMap, DoRothEA confidence B; PMID 19887448]
Binding partners, no direction known: MAL [HuRI, IntAct; PMID 25416956, 32296183]

Intercellular roles and location: ecm, extracellular, intracellular, transmembrane, transmembrane predicted

Target: FIBCD1
Identifier: Q8N539
Protein name: Fibrinogen C domain-containing protein 1